Ortholog: protomycinolide IV synthase 4
KEGG ortholog K24561
Symbol: mycAIV

## Reactions catalysed
* 3 Malonyl-CoA + 5 Methylmalonyl-CoA + 7 NADPH + 7 H+ <=> Protomycinolide IV + 8 CoA + 8 CO2 + 4 H2O + 7 NADP+ (R12660)

## Pathways
* Biosynthesis of 12-, 14- and 16-membered macrolides (map00522)
* Metabolic pathways (map01100)

## Modules
* Mycinamicin biosynthesis, malonyl-CoA + methylmalonyl-CoA => protomycinolide IV => mycinamicin II (M00934)

## Functional classification
* KEGG Orthology (KO) > Brite Hierarchies > Protein families: metabolism > Polyketide biosynthesis proteins
* Polyketide biosynthesis proteins > Polyketide synthase (PKS) > Modular type I PKS > cis-AT PKS > Protomycinolide IV synthase

## References
* Anzai Y et al. The targeted inactivation of polyketide synthase mycAV in the mycinamicin producer, Micromonospora griseorubida, and a complementation study. FEMS Microbiol Lett 238:315-20 (2004) doi:10.1016/j.femsle.2004.07.050
